# POT1/ACD
Type: complex
Organism: Homo sapiens
Identifier: SIGNOR-C64
Members: ACD, POT1

Targets:
POT1/ACD (complex) is a component of Shelterin complex (complex). PMID 15383534